Caption: cGAS-STING integrates stress to drive senescence and inflammation. The cGAS-STING pathway integrates various stress signals (including DNA damage, hypoxia, ammonia-induced cell death, and NETs, among others) and serves as a central pathway driving cellular senescence and inflammatory responses. By recognizing accumulated cytoplasmic damaged DNA (e.g., mtDNA, nuclear DNA fragments, and NET-derived DNA), this pathway not only induces cell-autonomous senescence but also promotes the secretion of cytokines. These cytokines propagate the senescent phenotype to neighboring cells through paracrine effects, while simultaneously exacerbating inflammatory responses by promoting NETosis and macrophage polarization. This creates a self-amplifying positive feedback loop, playing a critical role in the development and progression of aging-related diseases. The figure also outlines potential therapeutic strategies aimed at disrupting this cycle, including direct cGAS/STING inhibitors, compounds such as Urolithin A that enhance mitophagy to limit mtDNA release, and senolytic agents that selectively eliminate senescent cells
Paper: The cGAS-STING pathway in senescence and aging-related diseases: mechanisms and therapeutic opportunities. Shiqing Tan, et al. Cell Commun Signal. 2026;24(NA). PMC13170000, F8
Pathway figure: cGAS-STING integrates stress to drive senescence and inflammation
